Protein formation in Homo sapiens
Subsystem of Recon3D, a genome-scale metabolic model of Homo sapiens. It holds 1 reaction.

reaction | equation | compartment | EC | gene rule | PMID
PROTEIN BS | 0.6 L-Alanine + 0.377 L-Arginine + 0.2881 L-Asparagine + 0.359 L-Aspartate + 0.145 L-Cysteine + 0.322 L-Glutamine + 0.386 L-Glutamate + 0.538 Glycine + 0.143 L-Histidine + 0.324 L-Isoleucine + 0.564 L-Leucine + 0.57 L-Lysine + 0.138 L-Methionine + 0.219 L-Phenylalanine + 0.313 L-Proline + 0.43 L-Serine + 0.386 L-Threonine + 0.044 L-Tryptophan + 0.182 L-Tyrosine + 0.416 L-Valine -> protein | cytosol | - | - | -